MNXR129781: 6,7-dihydropteridine reductase

Reaction: 6,7-Dimethyl-tetrahydropteridine + NADP(+) = Quinonoid 6,7-dimethyl dihydropteridine + NADPH
Not balanced or not checked.
Compounds:
- 6,7-Dimethyl-tetrahydropteridine (MNXM163696; sabiorkM:25466), C8H12N4, charge 0, SMILES CC1NC2=CN=CN=C2NC1C
- NADP(+) (MNXM5; chebi:58349), C21H25N7O17P3, charge -3, SMILES NC(=O)C1=CC=C[N+]([C@@H]2O[C@H](COP(=O)([O-])OP(=O)([O-])OC[C@H]3O[C@@H](N4C=NC5=C4N=CN=C5N)[C@H](OP(=O)([O-])[O-])[C@@H]3O)[C@@H](O)[C@H]2O)=C1
- Quinonoid 6,7-dimethyl dihydropteridine (MNXM165098; sabiorkM:25456)
- NADPH (MNXM738702; chebi:57783), C21H26N7O17P3, charge -4, SMILES NC(=O)C1=CN([C@@H]2O[C@H](COP(=O)([O-])OP(=O)([O-])OC[C@H]3O[C@@H](N4C=NC5=C4N=CN=C5N)[C@H](OP(=O)([O-])[O-])[C@@H]3O)[C@@H](O)[C@H]2O)C=CC1
EC numbers: 1.5.1.34 (6,7-dihydropteridine reductase)

The same reaction in each source database:
- SABIO-RK 10506: H+ + NADPH + Quinonoid 6,7-dimethyl dihydropteridine = NADP+ + 6,7-Dimethyl-tetrahydropteridine
